CTNND1
Organism: Homo sapiens
Identifier: O60716
Protein name: Catenin delta-1

Regulation collected from pathway and interaction resources:
CDH1 (Cadherin-1) acts on CTNND1 [BioGRID, HINT, HPRD, InnateDB, IntAct, Lit-BM-17, REACH, SPIKE, Wang; PMID 12427869, 29207493, 10409703, 12640114, 12707304, 17261850, 19114997, 20371349, 22850631, 25466890, 33961781, 34591612, 7651399, 8660921, 10225956, 10629228, 10931041, 11226248, 7542250, 19604117, 24424122, 19711372, 21670201, 22715382, 22752307, 23180380, 25468996, 7876318, 9535896, 16935280, 20940130]
EGFR (Epidermal growth factor receptor) inhibits CTNND1 [ACSN, BEL-Large-Corpus, HINT, HPRD, HPRD-phos, IntAct, KEGG, Lit-BM-17, PhosphoPoint, PhosphoSite, REACH, SIGNOR, SPIKE, Sparser, Wang, iPTMnet, phosphoELM; PMID 12040186, 14585353, 17496910, 19568798, 22558232, 15657067, 24658140, 25402006, 9535896, 14996911, 17016520, 17389395, 20068231, 31980649, 24189400, 24797263, 27316454, 15951569, 18950621, 20974127, 23481205, 26067913, 17145710]
SRC (Proto-oncogene tyrosine-protein kinase Src) activates CTNND1 [HPRD, HPRD-phos, PhosphoPoint, PhosphoSite, REACH, RLIMS-P, SIGNOR, Sparser, Wang, iPTMnet, phosphoELM; PMID 11382764, 14996911, 17016520, 17389395, 18669648, 18707149, 20068231, 17194753, 19138410, 20974127, 23457577, 26477567, 32063714]
IGF1R (Insulin-like growth factor 1 receptor) acts on CTNND1 [ACSN, NetworKIN; PMID 12040186, 14585353, 17496910, 19568798, 22558232, 17570479]
PRKCE (Protein kinase C epsilon type) inhibits CTNND1 [HPRD, PhosphoSite, REACH, SIGNOR, iPTMnet, phosphoELM; PMID 15684660, 27321178, 27516388, 32589661, 21251911, 23542175]
EPHA2 (Ephrin type-A receptor 2) acts on CTNND1 [ACSN; PMID 12040186, 14585353, 17496910, 19568798, 22558232]
ERBB2 (Receptor tyrosine-protein kinase erbB-2) inhibits CTNND1 [ACSN, Wang; PMID 12040186, 14585353, 17496910, 19568798, 22558232]
FGFR1 (Fibroblast growth factor receptor 1) acts on CTNND1 [ACSN; PMID 12040186, 14585353, 17496910, 19568798, 22558232]
MET (Hepatocyte growth factor receptor) inhibits CTNND1 [ACSN, KEGG, SPIKE, Wang; PMID 12040186, 14585353, 17496910, 19568798, 22558232]
GSK3B (Glycogen synthase kinase-3 beta) acts on CTNND1 [HPRD, HPRD-phos, PhosphoPoint, PhosphoSite, SIGNOR, iPTMnet, phosphoELM; PMID 12885254, 18212344, 20166139, 17081983]
PAK5 (Serine/threonine-protein kinase PAK 5) acts on CTNND1 [Sparser, dbPTM; PMID 28007610, 18220336, 18669648, 20564219]
PRKCA (Protein kinase C alpha type) inhibits CTNND1 [HPRD, PhosphoSite, REACH, SIGNOR, Sparser, iPTMnet, phosphoELM; PMID 18950621, 22798526, 31953100, 26477567]
CSNK1A1 (Casein kinase I isoform alpha) activates CTNND1 [PhosphoSite, SIGNOR, Sparser; PMID 21670201, 24412065, 31557964]
CSNK1E (Casein kinase I isoform epsilon) activates (majority of sources) or inhibits CTNND1 [NetworKIN, PhosphoSite, SIGNOR, SPIKE, iPTMnet; PMID 17570479, 3133391, 20940130]
MAPK3 (Mitogen-activated protein kinase 3) inhibits CTNND1 [PhosphoSite, SIGNOR; PMID 26302406, 30808747, 32010791]
PTPRJ (Receptor-type tyrosine-protein phosphatase eta) activates CTNND1 [DEPOD, HINT, HPRD, IntAct, KEGG, RLIMS-P, SPIKE, Wang; PMID 12370829, 12475979, 25386896]
PTPRM (Receptor-type tyrosine-protein phosphatase mu) inhibits (majority of sources) or activates CTNND1 [DEPOD, HPRD, KEGG, SIGNOR, SPIKE, Wang; PMID 10753936, 15588985, 21998202]
ABL1 (Tyrosine-protein kinase ABL1) activates CTNND1 [SPIKE, Wang; PMID 11891774, 20841568]
FYN (Tyrosine-protein kinase Fyn) inhibits (majority of sources) or activates CTNND1 [KEGG, NCI-PID, REACH, SPIKE, Wang, dbPTM, iPTMnet; PMID 17194753, 26477567]
PSEN1 (Presenilin-1) activates CTNND1 [HPRD, Lit-BM-17, Wang; PMID 11226248, 10208590]
ATR (Serine/threonine-protein kinase ATR) acts on CTNND1 [SPIKE; PMID 17478428]
CSF1R (Macrophage colony-stimulating factor 1 receptor) activates CTNND1 [REACH, SIGNOR, Sparser; PMID 21049007]
EGF (Pro-epidermal growth factor) activates CTNND1 [REACH, Sparser, Wang; PMID 14996911]
FER (Tyrosine-protein kinase Fer) inhibits CTNND1 [HPRD, KEGG, PhosphoPoint, SPIKE, Wang; PMID 12640114]
MAPK1 (Mitogen-activated protein kinase 1) inhibits CTNND1 [PhosphoSite, SIGNOR; PMID 32010791]
PRKACA (cAMP-dependent protein kinase catalytic subunit alpha) inhibits CTNND1 [SIGNOR, iPTMnet; PMID 22798526]
PTPN6 (Tyrosine-protein phosphatase non-receptor type 6) activates CTNND1 [CancerCellMap, Cui2007, DEPOD, HPRD, KEGG, NetPath, SPIKE, Wang; PMID 10835420]
PTPRT (Receptor-type tyrosine-protein phosphatase T) acts on CTNND1 [DEPOD; PMID 16973135]
SMURF1 (E3 ubiquitin-protein ligase SMURF1) inhibits CTNND1 [SIGNOR; PMID 32010791]
Signalling regulators without a cited paper, each activates CTNND1: ADAM10, APH1A, APH1B, BDNF, GDNF, GFRA1, GNA12, GNA13, MMP3, MMP7, NCSTN, NTRK2, PSENEN, RAP1A, RAP1B, RET [Wang]; AFDN [KEGG, Wang]; AMBP, HRC, RAD21 [KEGG]
Signalling regulators without a cited paper, each inhibits CTNND1: CDC42, IQGAP1, PTPN1, RAC1 [Wang]; SLK, SYNM [KEGG]; YES1 [KEGG, SPIKE, Wang]
AR (Androgen receptor) regulates transcription of CTNND1 [HTRIdb; PMID 20610535]
FOXP3 (Forkhead box protein P3) regulates transcription of CTNND1 [HTRIdb; PMID 20554955]
hsa-miR-145 targets the mRNA of CTNND1 [miRTarBase, ncRDeathDB; PMID 25470111]
hsa-miR-145-3p targets the mRNA of CTNND1 [ncRDeathDB; PMID 25470111]
hsa-miR-29c targets the mRNA of CTNND1 [miRTarBase; PMID 25634213]
hsa-miR-409-3p targets the mRNA of CTNND1 [miRTarBase; PMID 26992637]
hsa-miR-98 targets the mRNA of CTNND1 [miRTarBase; PMID 26263183]
Phosphorylation at Tyr96 by SRC [HPRD, KEA, PhosphoSite, SIGNOR, phosphoELM; PMID 11382764, 17016520]
Phosphorylation at Tyr112 by FYN [NCI-PID, REACH, dbPTM; PMID 17194753, 26477567]; SRC [HPRD, KEA, SIGNOR; PMID 11382764]
Phosphorylation at Tyr228 by SRC [HPRD, KEA, PhosphoSite, REACH, RLIMS-P, SIGNOR, Sparser, phosphoELM; PMID 14996911, 17016520, 17389395, 20068231, 11382764, 17194753, 19138410, 20974127, 23457577, 26477567, 32063714]; EGFR [HPRD, KEA, PhosphoSite, REACH, SIGNOR, Sparser, phosphoELM; PMID 14996911, 17016520, 17389395, 20068231, 20974127, 23481205, 26067913]; CSF1R [REACH, SIGNOR, Sparser; PMID 21049007]
Phosphorylation at Ser252 by GSK3B [HPRD, KEA, PhosphoSite, SIGNOR; PMID 12885254, 18212344, 20166139]
Phosphorylation at Tyr257 by SRC [HPRD, KEA, PhosphoSite, SIGNOR, phosphoELM; PMID 11382764, 17016520, 17389395, 18707149]
Phosphorylation at Ser268 by PRKCE [HPRD, PhosphoSite, REACH, SIGNOR, phosphoELM; PMID 21251911, 23542175, 27516388]; CSNK1A1 [PhosphoSite, Sparser; PMID 24412065, 31557964]; CSNK1E [PhosphoSite, SIGNOR; PMID 3133391]
Phosphorylation at Ser269 by CSNK1A1 [PhosphoSite, SIGNOR, Sparser; PMID 24412065, 31557964]
Phosphorylation at Tyr280 by SRC [HPRD, KEA, PhosphoSite, SIGNOR; PMID 11382764, 17016520, 17389395]
Phosphorylation at Ser288 by PAK5 [Sparser, dbPTM; PMID 28007610, 18220336, 18669648, 20564219]
Phosphorylation at Tyr291 by SRC [HPRD, KEA, PhosphoSite, SIGNOR, phosphoELM; PMID 11382764, 17016520, 18669648, 20068231]
Phosphorylation at Tyr296 by SRC [HPRD, KEA, PhosphoSite, SIGNOR; PMID 11382764, 17016520, 20068231]
Phosphorylation at Tyr302 by SRC [HPRD, KEA, PhosphoSite, SIGNOR, phosphoELM; PMID 11382764, 20068231]
Phosphorylation at Thr308 by MAPK1 [PhosphoSite]; MAPK3 [PhosphoSite]
Phosphorylation at Thr310 by GSK3B [HPRD, KEA, PhosphoSite, SIGNOR, phosphoELM; PMID 12885254, 17081983]; MAPK1 [PhosphoSite]; MAPK3 [PhosphoSite]
Phosphorylation at Ser879 by PRKCA [HPRD, PhosphoSite, REACH, SIGNOR, Sparser, phosphoELM; PMID 22798526, 26477567]; PRKACA [SIGNOR; PMID 22798526]
Phosphorylation at Tyr904 by CSF1R [REACH, SIGNOR, Sparser; PMID 21049007]
Phosphorylation at Thr906 by MAPK1 [PhosphoSite, SIGNOR; PMID 32010791]; MAPK3 [PhosphoSite, SIGNOR; PMID 32010791]
Binding partners, no direction known: APP [HINT, InnateDB; PMID 21244100, 21832049]; CDH24 [HPRD, InnateDB; PMID 12734196]; COL17A1 [HPRD, Lit-BM-17; PMID 10321838]; CTNNB1 [HINT, Wang; PMID 33961781, 35271311]; CTNND1 [HINT, HPRD; PMID 20371349, 10225956, 10931041]; CTTN [HINT, HPRD; PMID 12835311, 17576929]; GTF2F1 [Cui2007, Wang]; JUP [HPRD, Wang; PMID 7876318]; MAP3K4 [Cui2007, Wang]; PLEKHA7 [HINT, IntAct; PMID 19041755, 28877994]; PLPP3 [IntAct, Lit-BM-17; PMID 20123964]; TNK2 [Cui2007, Wang]

Intercellular roles and location: adhesion, cell adhesion, intracellular, plasma membrane
NetPath pathways: Epidermal growth factor receptor (EGFR); Thymic stromal lymphopoietin (TSLP)